Pathway figure: MiR-309a in the regulation of ovarian development in B. dorsalis
Paper: miR-309a is a regulator of ovarian development in the oriental fruit fly Bactrocera dorsalis. Qiang Zhang, et al. PLoS Genet. 2022 Sep;18(9):e1010411. PMC9518882, F9

Caption: During early ovarian development, miR-309a has lowered expression due to JH suppression and cannot inhibit pnr expression. At this stage, pnr induces the expression of Vg-related genes in ovarian development to maintain normal physiological activities. With the reduction of JH inhibition, miR-309a up-regulates and inhibits the expression of pnr to avoid excessive expression of Vg-related genes (Vg2 and VgR). JH may act as the upstream switch of the miR-309a regulatory pathway to maintain the balance and stability of the whole pathway by inhibiting miR-309a expression.
